Reaction: [amino-group carrier protein]-C-terminal-gamma-(5-phospho-L-glutamyl)-L-glutamate + NADPH = [amino-group carrier protein]-C-terminal-gamma-(L-glutamyl-5-semialdehyde)-L-glutamate + NADP(+) + phosphate
Not balanced or not checked.
Compounds:
- [amino-group carrier protein]-C-terminal-gamma-(5-phospho-L-glutamyl)-L-glutamate (MNXM1090626; rheaG:13313)
- NADPH (MNXM738702; chebi:57783), C21H26N7O17P3, charge -4, SMILES NC(=O)C1=CN([C@@H]2O[C@H](COP(=O)([O-])OP(=O)([O-])OC[C@H]3O[C@@H](N4C=NC5=C4N=CN=C5N)[C@H](OP(=O)([O-])[O-])[C@@H]3O)[C@@H](O)[C@H]2O)C=CC1
- [amino-group carrier protein]-C-terminal-gamma-(L-glutamyl-5-semialdehyde)-L-glutamate (MNXM1090628; rheaG:13327)
- NADP(+) (MNXM5; chebi:58349), C21H25N7O17P3, charge -3, SMILES NC(=O)C1=CC=C[N+]([C@@H]2O[C@H](COP(=O)([O-])OP(=O)([O-])OC[C@H]3O[C@@H](N4C=NC5=C4N=CN=C5N)[C@H](OP(=O)([O-])[O-])[C@@H]3O)[C@@H](O)[C@H]2O)=C1
- phosphate (MNXM9; chebi:43474), HO4P, charge -2, SMILES [H]OP(=O)([O-])[O-]

The same reaction in each source database:
- Rhea: [amino-group carrier protein]-C-terminal-gamma-(L-glutamyl-5-semialdehyde)-L-glutamate + phosphate + NADP(+) = [amino-group carrier protein]-C-terminal-gamma-(5-phospho-L-glutamyl)-L-glutamate + NADPH + H(+)

Names: [amino-group carrier protein]-5-phospho-L-glutamate reductase
EC numbers: 1.2.1.106 ([amino-group carrier protein]-5-phospho-L-glutamate reductase)
Source identifiers: Rhea 52668
MetaNetX MNXR169909
